Decreased, Triiodothyronine (T3) in tissues leads to Altered, Amphibian metamorphosis
Key event relationship 1164, AOP-Wiki
Upstream event: Decreased, Triiodothyronine (T3) in tissues
Downstream event: Altered, Amphibian metamorphosis

Taxa (evidence): African clawed frog

Part of:
- Type I iodothyronine deiodinase (DIO1) inhibition leading to altered amphibian metamorphosis (AOP 189)